MNXR154531: Dipeptide transport via ABC system ala-gln

Reaction: Ala-Gln [side 1] + H(+) [side 1] + ADP [side 1] + phosphate [side 1] = Ala-Gln [side 2] + ATP [side 1] + H2O [side 1]
Mass and charge balanced. Transport between compartments.

The same reaction in each source database:
- BiGG ALAGLNtr (Dipeptide transport via ABC system ala-gln): ADP C10H12N5O10P2 [cytosol] + H+ [cytosol] + Phosphate [cytosol] + Ala-Gln [cytosol] = ATP C10H12N5O13P3 [cytosol] + H2O H2O [cytosol] + Ala-Gln [extracellular]
